The 4-Toluene Sulfonate Uptake Permease (TSUP) Family (TC 2.A.102)
============================================================

Transporter Classification Database family. Class 2: Electrochemical Potential-driven Transporters; subclass 2.A: Porters (uniporters, symporters, antiporters). Superfamily: Transporter-Opsin-G protein-coupled receptor (TOG) Superfamily. 42 transport systems.

2.A.102.1.1  The putative 4-toluenesulfonate uptake permease, TsaS
  Example: TsaS of Comamonas testosteroni (Q6A553) [Proteobacteria]
  Substrates: toluene-4-sulfonate
  Protein: tsaS (Q6A553) - Probable inner membrane transporter protein TsaS - Comamonas testosteroni (Pseudomonas testosteroni) - 6 TMS - Cell inner membrane / Multi-pass membrane protein
  PMIDs: 9006050, 11282598, 15176949
  Pfam: PF01925

2.A.102.2.1  Sulfolactate (sulfite/organosulfonate) exporter,TauE of 256 aas with 8 TMSs in a 4 + 4 TMS arrangement. Catalyzes export of sulfolactate as the terminal step in the metabolism of cysteate (Weinitschke et al. 2007; Mayer et al. 2012).
  Example: TauE of Cupriavidus necator (Ralstonia eutropha) (Q0K020) [Bacteria]
  Substrates: 3-sulfonatolactate(2-)
  Protein: tauE (Q0K020) - Probable sulfite/organosulfonate exporter TauE - Cupriavidus necator (strain ATCC 17699 / DSM 428 / KCTC 22496 / NCIMB 10442 / H16 / Stanier 337) (Ralstonia eutropha) - 8 TMS - Membrane / Peripheral membrane protein
  PMIDs: 16964242
  Pfam: PF01925

2.A.102.2.2  The SafE1 sulfoacetate efflux pump (Krejcík et al., 2008).
  Example: SafE of Neptuniibacter caesariensis (Q2BM66) [Bacteria]
  Substrates: sulfoacetic acid
  Protein: Q2BM66 - Putative uncharacterized protein - Neptuniibacter caesariensis - 7 TMS - Membrane / Multi-pass membrane protein
  Pfam: PF01925

2.A.102.2.3  Transporter of unknown function
  Example: Uncharacterized permease of Rhodopirellula baltica [Bacteria]
  Protein: Q7URC0 - Putative uncharacterized protein - Rhodopirellula baltica (strain SH1) - 8 TMS

2.A.102.2.4  Uncharacterized protein
  Example: Uncharacterized protein of Rhodopseudomonas palustris [Proteobacteria]
  Protein: E6VE67 - Putative uncharacterized protein - Rhodopseudomonas palustris (strain DX-1) - 8 TMS

2.A.102.2.5  Uncharacterized protein
  Example: Uncharacterized protein of Streptomyces coelicolor [Actinobacteria]
  Protein: Q9KZC0 - Putative integral membrane protein - Streptomyces coelicolor (strain ATCC BAA-471 / A3(2) / M145) - 6 TMS

2.A.102.2.6  Putative sulfite exporter, TauE or SafE, of 347 aas and 7 - 8 TMSs.
  Example: SafE of Leptospira kmetyi [Spirochaetes]
  Substrates: sulfurous acid
  Protein: V6I8W0 - Sulfite exporter TauE/SafE - Leptospira kmetyi serovar Malaysia str. Bejo-Iso9 - 7 TMS

2.A.102.2.7  Uncharacterized protein of 240 aas
  Example: UP of Mycobacterium smegmatis [Actinobacteria]
  Protein: A0R5A2 - Uncharacterized protein - Mycobacterium smegmatis (strain ATCC 700084 / mc(2)155) - 8 TMS

2.A.102.2.8  Uncharacterized protein of 245 aas
  Example: UP of Achromobacter xylosoxidans (Achromobacter insuavis) [Proteobacteria]
  Protein: F7T0G2 - Uncharacterized protein - Achromobacter xylosoxidans AXX-A - 8 TMS

2.A.102.2.9  Uncharacterized protein of 291 aas and 8 TMSs. A member of the TSUP or TauE/SafE family.
  Example: UP of E. coli
  Protein: Q8X8E6 - Hypothetical membrane protein - Escherichia coli O157:H7 - 8 TMS

2.A.102.2.10  Uncharacterized protein of 250 aas nad 6 TMSs.
  Example: UP of Arthrobacter crystallopoietes
  Protein: N1UVI1 - Probable membrane transporter protein - Arthrobacter crystallopoietes BAB-32 - 8 TMS - Cell membrane / Multi-pass membrane protein

2.A.102.2.11  Putative sulfite exporter, the TauE/SafE family protein of 241 aas and 7 or 8 TMSs with a probable 4 + 4 TMS arrangement.
  Example: TauE homolog of Adlercreutzia sp.
  Substrates: sulfurous acid
  Protein: WP_165247862.1 - sulfite exporter TauE/SafE family protein - Adlercreutzia sp. ZJ141 - 7 TMS

2.A.102.2.12  TauE/SafE family of putative sulfite exporters.
  Example: TauE homolog of Hydrogenobaculum sp. (metagenome)
  Protein: HCT67240.1 - MAG TPA: sulfite exporter TauE/SafE family protein - Hydrogenobaculum sp. - 7 TMS

2.A.102.3.1  Orf of 269 aas and 6 TMSs
  Example: YfcA of E. coli (P0AD30) [Bacteria]
  Protein: yfcA (P0AD30) - Probable membrane transporter protein YfcA - Escherichia coli (strain K12) - 9 TMS - Cell inner membrane / Multi-pass membrane protein
  PMIDs: 2187143, 9205837, 9278503, 16738553, 15919996
  Pfam: PF01925

2.A.102.3.2  Uncharacterized protein of 253 aas and 8 TMSs
  Example: UP of Gordonia amicalis
  Protein: L7KTB5 - Uncharacterized protein - Gordonia amicalis NBRC 100051 = JCM 11271 - 8 TMS - Cell membrane / Multi-pass membrane protein

2.A.102.3.3  Uncharacterized protein of 251 aas and 6 TMSs (Hug et al. 2016).
  Example: UP of Candidatus Peribacter riflensis
  Protein: ALM14363 - ALM14363.1 hypothetical protein PeribacterD2_0579 - Candidatus Peribacter riflensis - 6 TMS

2.A.102.3.4  Glycine transporter, YfcA, of 269 aas and 9 TMSs (Deutschbauer et al. 2011).
  Example: YfcA of Shewanella oneidensis
  Substrates: glycine
  Protein: Q8EDB6 - Probable membrane transporter protein - Shewanella oneidensis (strain MR-1) - 9 TMS - Cell membrane / Multi-pass membrane protein

2.A.102.4.1  Orf of 253aas and 8 TMSs
  Example: Orf of Pyrococcus abyssi (Q9UYH7) [Archaea]
  Protein: Q9UYH7 - Predicted permease aka PYRAB15300 aka PAB1010 - Pyrococcus abyssi - 7 TMS - Cell inner membrane / Multi-pass membrane protein
  PMIDs: 12622808
  Pfam: PF01925

2.A.102.4.2  Possible organo-sulfur-containing compound transporter (Gristwood et al., 2011) (271aas; 8 TMSs; duplicated). May function with two 4 TMS proteins, PmpA and PmpB of the YedE/YeeE family (TC#9.B.102).
  Example: PmpC of Serratia sp. (E7BBJ3) [Bacteria]
  Protein: E7BBJ3 - DUF81-family membrane protein - Serratia sp. ATCC 39006 - 8 TMS
  PMIDs: 21183667
  Pfam: PF01925

2.A.102.4.3  Hypothetical protein
  Example: HP of Methanococcus maripaludis [Euryarchaea]
  Protein: A6VFN3 - Putative uncharacterized protein - Methanococcus maripaludis (strain C7 / ATCC BAA-1331) - 8 TMS

2.A.102.4.4  Hypothetical protein
  Example: HP of Streptococcus pneumoniae [Firmicutes]
  Protein: B8ZMY3 - Putative membrane protein - Streptococcus pneumoniae (strain ATCC 700669 / Spain 23F-1) - 8 TMS

2.A.102.4.5  Putative sulfite exporter of 304 aas and 9 TMSs, TauE/SafE.
  Example: TauE homologue of Thalassiobium sp. [Proteobacteria]
  Substrates: sulfurous acid
  Protein: C7D7I4 - Membrane protein, putative - Thalassiobium sp. R2A62 - 9 TMS

2.A.102.4.6  Uncharacterized protein of the TauE family of 380 aas and 8 TMSs.
  Example: TauE homologue of Bradyrhizobium japonicum [Proteobacteria]
  Protein: Q89V93 - Bll1154 protein - Bradyrhizobium japonicum (strain USDA 110) - 8 TMS

2.A.102.4.7  DUF81 protein of 330 aas and 8 TMSs
  Example: DUF81 protein of Halobacterium salinarum [Archaea]
  Substrates: sulfurous acid
  Protein: B0R8P7 - DUF81 family protein - Halobacterium salinarum (strain ATCC 29341 / DSM 671 / R1) - 9 TMS

2.A.102.4.8  The putative sulfate transporter, CysZ (Rückert et al., 2005).
  Example: CysZ of Corynebacterium glutamicum (Q8NLX4) [Bacteria]
  Substrates: sulfate
  Protein: Q8NLX4 - Predicted permeases - Corynebacterium glutamicum - 7 TMS - Cell membrane / Multi-pass membrane protein
  PMIDs: 12948626
  Pfam: PF01925

2.A.102.4.9  TauE (DUF81) homologue of 322 aas and 9 putative TMSs
  Example: TauE homologue of Galdieria sulphuraria [Red Algae]
  Protein: Gasu_15590 (M2X4H1) - Uncharacterized protein - Galdieria sulphuraria (Red alga) - 9 TMS

2.A.102.4.10  Uncharacterized protein of 671 aas and 9 TMSs. TMS1 is N-terminal, followed by a peptidase domain of 350 aas, followed by a transmembrane domain with 8 putative TMSs, homologous to other members of this family.
  Example: UP of Magnetococcus sp. [Proteobacteria]
  Protein: A0L9W3 - Uncharacterized protein - Magnetococcus sp. (strain MC-1) - 8 TMS

2.A.102.4.11  Putative permease of 259 aas and 8 TMSs
  Example: PP of Bdellovibrio bacteriovorus
  Protein: BD_RS05915 (Q6MNF2) - Putative permease - Bdellovibrio bacteriovorus (strain ATCC 15356 / DSM 50701 / NCIB 9529 / HD100) - 8 TMS

2.A.102.4.12  Uncharacterized protein of 245 aas and 8 TMSs.
  Example: UP of Lactobacillus rhamnosus
  Protein: C7TDY6 - UPF0721 transmembrane protein - Lactobacillus rhamnosus (strain ATCC 53103 / GG) - 8 TMS - Cell membrane / Multi-pass membrane protein

2.A.102.4.13  Acetate transporter of 266 aas and 8 TMSs, SO_1333 (Deutschbauer et al. 2011).
  Example: SO_1333 of Shewanella oneidensis
  Substrates: acetate
  Protein: Q8EH96 - Probable membrane transporter protein - Shewanella oneidensis (strain MR-1) - 8 TMS - Cell membrane / Multi-pass membrane protein

2.A.102.4.14  Uncharacterized membrane protein of 339 aas and 10 TMSs. The gene encoding this protein is adjacent to the ABC exporter with TC# 3.A.1.148.1.
  Example: UP of Microbispora sp. ATCC PTA-5024
  Protein: W2ET82 - Probable membrane transporter protein - Microbispora sp. ATCC PTA-5024 - 10 TMS - Cell membrane / Multi-pass membrane protein

2.A.102.4.15  Uncharacterized protein of 270 aas and 8 TMSs.
  Example: UP of candidatus Bathyarchaeota archaeon (marine sediment metagenome)
  Protein: RLI37535.1 - hypothetical protein DRO66_03685 - Candidatus Bathyarchaeota archaeon - 8 TMS

2.A.102.5.1  Orf of 590 aas and 12 TMSs
  Example: Orf of Oryza sativa (Q5ZAL4) [Plants]
  Protein: Q5ZAL4 - Membrane protein-like - OS=Oryza sativa subsp. japonica GN=B1070A12.47 PE=4 SV=1 - 8 TMS - Secreted
  PMIDs: 12447438, 15685292
  Pfam: PF01925

2.A.102.5.2  Uncharacterized protein of 480 aas and 8 TMSs.
  Example: UP of Marchantia polymorpha
  Protein: OAE35033.1 - hypothetical protein AXG93_3104s1130 - Marchantia polymorpha subsp. ruderalis - 9 TMS

2.A.102.5.3  Uncharacterized protein of 10 - 12 TMSs in a 3 - 5 + 2 + 5 TMS arrangement.
  Example: UP of Giardia intestinalis
  Protein: EET01870.1 - Hypothetical protein GL50581_856 - Giardia intestinalis ATCC 50581 - 10 TMS

2.A.102.5.4  Putative sulfite exporter,TauE/SafE family protein, of 476 aas and 10 TMSs.
  Example: TauE homolog of Arabidopsis thaliana
  Substrates: sulfurous acid
  Protein: At2g25737 (Q8L7A0) - Sulfite exporter TauE/SafE family protein 3 - Arabidopsis thaliana (Mouse-ear cress) - 10 TMS - Membrane / Multi-pass membrane protein

2.A.102.6.1  Putative permease of 208 aas and 6 TMSs
  Example: Putative permease of Methylococcaceae bacterium HT3
  Protein: TXL18074.1 - permease - Methylococcaceae bacterium HT3 - 6 TMS

2.A.102.6.2  Uncharacterized protein of 174 aas and 4 TMSs
  Example: UP of Strongylus vulgaris
  Protein: VDM71552 - VDM71552.1 unnamed protein product - Strongylus vulgaris - 4 TMS

2.A.102.6.3  Putative sulfite exporter TauE/SafE family protein of 333 aas and 11 TM
  Example: TauE homologue of Desulfobacterium autotrophicum
  Protein: WP_015903081.1 - sulfite exporter TauE/SafE family protein - Desulfobacterium autotrophicum - 11 TMS

2.A.102.7.1  Putative sulfite exporter TauE/SafE family protein of 331 aas and 9 TMSs.
  Example: TauE homolog of Candidatus Filomicrobium marinum
  Protein: WP_046479080.1 - sulfite exporter TauE/SafE family protein - Candidatus Filomicrobium marinum - 9 TMS

2.A.102.7.2  Uncharacterized protein of 318 aas and 9 TMSs.
  Example: UP of Pseudomaricurvus alcaniphilus
  Protein: WP_166164177.1 - TSUP family transporter - Pseudomaricurvus alcaniphilus - 9 TMS

2.A.102.7.3  Putative sulfite exporter TauE/SafE family protein of 307 aas and 9 TM
  Example: TauE homologue of Litorilinea aerophila
  Protein: WP_141610307.1 - sulfite exporter TauE/SafE family protein - Litorilinea aerophila - 9 TMS